Organism: Homo sapiens

Regulation collected from pathway and interaction resources:
IKBKE (Inhibitor of nuclear factor kappa-B kinase subunit epsilon) acts on [this gene product] [HINT, InnateDB, IntAct, PhosphoSite, REACH, Sparser, iPTMnet; PMID 18636090, 20657822, 27980081, 23567047, 25538732, 28402257]
CDK1 (Cyclin-dependent kinase 1) inhibits [this gene product] [HPRD, PhosphoSite, RLIMS-P, SIGNOR, iPTMnet, phosphoELM; PMID 16280325, 17379183]
MAP3K14 (Mitogen-activated protein kinase kinase kinase 14) acts on [this gene product] [PhosphoPoint, SPIKE; PMID 14743216, 17145710]
RIPK3 (Receptor-interacting serine/threonine-protein kinase 3) acts on [this gene product] [PhosphoPoint, SPIKE; PMID 14743216, 17145710]
CCNB1+CDK1 complex inhibits [this gene product] [SIGNOR; PMID 16280325]
FUS (RNA-binding protein FUS) inhibits [this gene product] [SIGNOR; PMID 27460707]
TBK1 (Serine/threonine-protein kinase TBK1) activates [this gene product] [KEGG, SIGNOR, SPIKE, Wang; PMID 18583960]
Signalling regulators without a cited paper, each acts on [this gene product]: AURKB [HPRD, PhosphoSite, iPTMnet]; CDK2 [HPRD, PhosphoSite, iPTMnet, phosphoELM]
TP53 (Cellular tumor antigen p53) induces transcription of [this gene product] [ExTRI, NTNU.Curated; PMID 21325288, 23584477, 24180280]
AR (Androgen receptor) regulates transcription of [this gene product] [HTRIdb; PMID 20610535]
FOXP3 (Forkhead box protein P3) regulates transcription of [this gene product] [HTRIdb; PMID 20554955]
hsa-miR-181a-5p targets the mRNA of [this gene product] [miRTarBase; PMID 22492871]
Phosphorylation at Ser102 by IKBKE [PhosphoSite, REACH, Sparser; PMID 23567047, 25538732, 28402257]
Phosphorylation at Thr204 by CDK1 [HPRD, KEA, PhosphoSite, RLIMS-P, SIGNOR, phosphoELM; PMID 16280325, 17379183]; CCNB1 [SIGNOR; PMID 16280325]; CDK2 [HPRD, PhosphoSite, phosphoELM]
Phosphorylation at Thr323 by CDK1 [HPRD, KEA, PhosphoSite, SIGNOR, phosphoELM; PMID 16280325]; CCNB1 [SIGNOR; PMID 16280325]
Phosphorylation at Ser594 by AURKB [HPRD, PhosphoSite]
Binding partners, no direction known: [this gene product] [HINT, NetPath; PMID 17401195, 25724843, 26598523, 31300642, 14743216]; EIF2S1 [HINT, IntAct; PMID 18596238, 22323517]; EIF3C [HINT, IntAct; PMID 18628297, 22323517]; MAVS [HINT, InnateDB; PMID 20127681, 27980081]; NFKB2 [CancerCellMap, HPRD, NetPath, SPIKE, Wang; PMID 14743216, 17145710]; WBP4 [DOMINO, SPIKE; PMID 16055720]

Intercellular roles and location: ecm, extracellular, intracellular, plasma membrane
NetPath pathways: Epidermal growth factor receptor (EGFR); T Cell Receptor (TCR); Tumor necrosis factor (TNF) alpha

Target: DDX3X
Identifier: O00571
Protein name: ATP-dependent RNA helicase DDX3X